Automatic matches of the figure's words to Homo sapiens gene names (unchecked): BUB1B, MAP2K5, MAPK12, PLCG1, MAP2K3, PIK3R6, MAP2K4, PIK3CG, PIK3R3, MAPK13, MAP2K6, MAP2K7, PIK3CA, MAPK3, PIK3R5, PIK3CD, PIK3R4, MAPK9, MAPK10, PIK3CB, MAPK11, MAPK14, MAPK1, MAPK8

Caption: MAPK signalling pathway and PI3K/IP3signalling pathway in C. neoformans. Protein kinase C (Pkc1) phosphorylates MAPKKK (Bck1) and subsequent phosphorylations of MAPKK (Mkk2) by Bck1 and MAPK (Mpk1) by Mkk2 induce downstream components for virulence traits. Pkc1 also signals through a MAPK-independent pathway. The MAPK Hog1, which is activated by Pbs2, triggers virulence factor production. Although the exact architecture of the upstream part of the HOG pathway is unknown, the likely players are hybrid sensor kinases Tco1/2, Ypd1 and the response regulator Ssk1. Ste12 is a transcription factor involved in the mating MAPK pathway, but how it contributes to virulence is unclear. Phospholipase (Plc1) activates the PKC/MAPK pathway through two different routes, one of which involves diacylglycerol (DAG). IP3 is involved in the release of cytosolic Ca2+. PI3K signalling induces virulence traits through PIP3. PI, phosphatidylinositol; PIP2, phosphatidylinositol bisphosphate.
Paper: Signalling pathways in the pathogenesis of Cryptococcus. Lukasz Kozubowski, et al. Cell Microbiol. ;11(3):370-380. PMC3310389, F2
Pathway figure: MAPK signalling pathway and PI3K/IP3signalling pathway in C
